Regulog: FMN - Thermoanaerobacterales
Species: Thermoanaerobacterales
Database: RegPrecise 3
Biological process: Riboflavin biosynthesis
Effector: Flavin mononucleotide
Regulator family: RF00050
Regulator type: RNA regulatory element
Genomes: Thermoanaerobacter ethanolicus X514 (5 genes); Thermoanaerobacter italicus Ab9 (5 genes); Carboxydothermus hydrogenoformans Z-2901 (4 genes); Moorella thermoacetica ATCC 39073 (3 genes); Thermoanaerobacter tengcongensis MB4 (1 genes); Caldicellulosiruptor saccharolyticus DSM 8903 (4 genes); Anaerocellum thermophilum DSM 6725 (4 genes)

Regulated gene orthologs, most conserved first:
- ribD (Diaminohydroxyphosphoribosylaminopyrimidine deaminase (EC 3.5.4.26) / 5-amino-6-(5-phosphoribosylamino)uracil reductase (EC 1.1.1.193)): 6 of 7 genomes (Teth514_0020, Thit_0021, CHY_1475, Moth_0915, Csac_0794, Athe_0564)
- ribE (Riboflavin synthase alpha chain (EC 2.5.1.9)): 6 of 7 genomes (Teth514_0021, Thit_0022, CHY_1474, Moth_0916, Csac_0793, Athe_0563)
- ribBA (3,4-dihydroxy-2-butanone 4-phosphate synthase / GTP cyclohydrolase II (EC 3.5.4.25)): 6 of 7 genomes (Teth514_0022, Thit_0023, CHY_1473, Moth_0917, Csac_0792, Athe_0562)
- ribH (6,7-dimethyl-8-ribityllumazine synthase (EC 2.5.1.9)): 5 of 7 genomes (Teth514_0023, Thit_0024, CHY_1472, Csac_0791, Athe_0561)
- ribU (Substrate-specific component RibU of riboflavin ECF transporter): 3 of 7 genomes (Teth514_0486, Thit_0536, TTE0534)
